MCP-1 and IL-8 in viral anterior uveitis, and contractility and fibrogenic activity of trabecular meshwork cells
Role of MCP-1 and IL-8 in viral anterior uveitis, and contractility and fibrogenic activity of trabecular meshwork cells. Jiyoung Lee, et al. Sci Rep. 2021;11:14950. PMC8298573, F8

Schematic illustration of the role and regulatory effects of MCP-1 and IL-8 in human TM cells. CMV or HSV-1 infection in human TM cells dramatically increases the expression of inflammatory chemokines MCP-1 and IL-8 as well as TGF-β, which is also increased in the aqueous humor of primary open angle glaucoma (POAG). TM cells express the receptors of MCP-1 and IL-8 (CCR2 and CXCR1, respectively), and MCP-1 and IL-8 are augmented in an autocrine manner, and exhibited reciprocal regulatory effects on each other, while TGF-β inhibited the expression of MCP-1 and IL-8. Short-term treatment with MCP-1 and IL-8 increases the focal adhesion, actin reorganization, and stress fibers via Rho-A pathway, which collectively increases TM cell contractibility. Long-term treatment with MCP-1 and IL-8 enhanced EMT markers, ECM accumulation and TM cell migration, indicating increased fibrogenic activity and cell plasticity. This short term and long-term effects of inflammatory chemokines might contribute to the increased resistance to the aqueous humor outflow facility in hypertensive anterior uveitis and POAG.
